Complex: Histone-2-Histone-4-ASF1A-MCM2 complex
Species: Homo sapiens
Database: CORUM
Synonyms: HIST1H3A-HIST1H4A-ASF1A-MCM2 complex
Functions: chromatin organization
Purification: x-ray crystallography
Reference: PMID 26186914

Subunits (4):
- H4C1 (H4 clustered histone 1): Histone H4
- ASF1A (anti-silencing function 1A histone chaperone): Histone chaperone ASF1A
- H3C1 (H3 clustered histone 1): Histone H3.1
- MCM2 (minichromosome maintenance complex component 2): DNA replication licensing factor MCM2
